Pathway: lipopolysaccharide biosynthesis
Organism: Histophilus somni (strain 129Pt) (Haemophilus somnus)

Class: Bacterial outer membrane biogenesis

Member: 2-dehydro-3-deoxyphosphooctonate aldolase, gene kdsA (HS_0946), UniProt Q0I3B9, EC 2.5.1.55
  D-arabinose 5-phosphate + phosphoenolpyruvate + H2O = 3-deoxy-alpha-D-manno-2-octulosonate-8-phosphate + phosphate [RHEA:14053]
  Location: Cytoplasm
  Evidence for the pathway: by sequence model
Member: 3-deoxy-manno-octulosonate cytidylyltransferase, gene kdsB (HS_0658), UniProt Q0I2X5, EC 2.7.7.38
  3-deoxy-alpha-D-manno-oct-2-ulosonate + CTP = CMP-3-deoxy-beta-D-manno-octulosonate + diphosphate [RHEA:23448]
  Location: Cytoplasm
  Function: Activates KDO (a required 8-carbon sugar) for incorporation into bacterial lipopolysaccharide in Gram-negative bacteria.
  Evidence for the pathway: by sequence model
